Reaction: 2 NADH (MNXM10) + 2-(4-dimethylaminophenyl)diazenylbenzoate (MNXM1108014) + 2 H(+) (MNXM1) = anthranilate (MNXM188) + N,N-dimethyl-1,4-phenylenediamine (MNXM3664) + 2 NAD(+) (MNXM8)
Mass and charge balanced.
Compounds:
- NADH (MNXM10; chebi:57945), C21H27N7O14P2, charge -2, SMILES NC(=O)C1=CN([C@@H]2O[C@H](COP(=O)([O-])OP(=O)([O-])OC[C@H]3O[C@@H](N4C=NC5=C4N=CN=C5N)[C@H](O)[C@@H]3O)[C@@H](O)[C@H]2O)C=CC1
- 2-(4-dimethylaminophenyl)diazenylbenzoate (MNXM1108014; chebi:71579), C15H14N3O2, charge -1, SMILES CN(C)C1=CC=C(/N=N/C2=C(C(=O)[O-])C=CC=C2)C=C1
- H(+) (MNXM1; mnx:PROTON), H, charge 1, SMILES [H+]
- anthranilate (MNXM188; chebi:16567), C7H6NO2, charge -1, SMILES NC1=C(C(=O)[O-])C=CC=C1
- N,N-dimethyl-1,4-phenylenediamine (MNXM3664; chebi:15783), C8H12N2, charge 0, SMILES CN(C)C1=CC=C(N)C=C1
- NAD(+) (MNXM8; chebi:57540), C21H26N7O14P2, charge -1, SMILES NC(=O)C1=CC=C[N+]([C@@H]2O[C@H](COP(=O)([O-])OP(=O)([O-])OC[C@H]3O[C@@H](N4C=NC5=C4N=CN=C5N)[C@H](O)[C@@H]3O)[C@@H](O)[C@H]2O)=C1

The same reaction in each source database:
- KEGG: Anthranilate + N,N-Dimethyl-1,4-phenylenediamine + 2 NAD+ <=> Methyl red + 2 NADH + 2 H+
- MetaCyc: anthranilate + N,N-dimethyl-1,4-phenylenediamine + 2 NAD+ <= 2 H+ + methyl red + 2 NADH
- Rhea: N,N-dimethyl-1,4-phenylenediamine + anthranilate + 2 NAD(+) = 2-(4-dimethylaminophenyl)diazenylbenzoate + 2 NADH + 2 H(+)
- ModelSEED: 2 NADH + 3 H+ + Methyl red = 2 NAD + Anthranilate + p-Amino-N,N-dimethylaniline

Names: N,N-dimethyl-1,4-phenylenediamine,anthranilate:NAD+ oxidoreductase; RXN0-5375.c; FMN-dependent NADH-azoreductase; azobenzene reductase
EC numbers: 1.7.1.17 (FMN-dependent NADH-azoreductase); 1.7.1.6 (azobenzene reductase)
Source identifiers: KEGG R12035, MetaCyc RXN0-5375, Rhea 55872, ModelSEED rxn26314
MetaNetX MNXR192328
